pregnenolone biosynthesis (MetaCyc pathway; reactions matched in BKMS-react)

1. cholesterol + 2 reduced adrenodoxin + O2 + 2 H+ = (22R)-22-hydroxycholesterol + 2 oxidized adrenodoxin + H2O
   enzyme: cholesterol monooxygenase (side-chain-cleaving) (EC 1.14.15.6) [Homo sapiens CYP11A1; Mus musculus Cyp11a1]; no enzyme assigned
   note: first step of R02724 (R02723+R04855+R03933); natural substrates, generic
   ids: KEGG R02723; MetaCyc RXN-7875; BRENDA BR50360
2. (22R)-22-hydroxycholesterol + 2 reduced adrenodoxin + O2 + 2 H+ = (20R,22R)-20,22-dihydroxycholesterol + 2 oxidized adrenodoxin + H2O
   enzyme: no enzyme assigned; cholesterol monooxygenase (side-chain-cleaving) (EC 1.14.15.6) [Homo sapiens CYP11A1; Mus musculus Cyp11a1]
   note: second step of R02724 (R02723+R04855+R03933); natural substrates, generic
   ids: KEGG R04855; MetaCyc RXN66-338; BRENDA BR50361
3. (20R,22R)-20,22-dihydroxy-cholesterol + 2 reduced adrenodoxin + O2 + 2 H+ = pregnenolone + 4-methylpentanal + 2 oxidized adrenodoxin + 2 H2O
   enzyme: cholesterol monooxygenase (side-chain-cleaving) (EC 1.14.15.6) [Homo sapiens CYP11A1; Mus musculus Cyp11a1]; no enzyme assigned
   note: third step of R02724 (R01454+R04854+R03933 or R02723+R04855+R03933); natural substrates, generic
   ids: KEGG R03933; MetaCyc RXN66-339; BRENDA BR50362
Gene names in square brackets are Swiss-Prot proteins with that EC number.